MNXR143910: isorhamnetin 3-O-glucosyltransferase

Reaction: UDP + isorhamnetin 3-O-beta-D-glucopyranoside = UDP-alpha-D-glucose + isorhamnetin
Mass and charge balanced.
Compounds:
- UDP (MNXM1102128; chebi:58223), C9H11N2O12P2, charge -3, SMILES O=C1C=CN([C@@H]2O[C@H](COP(=O)([O-])OP(=O)([O-])[O-])[C@@H](O)[C@H]2O)C(=O)N1
- isorhamnetin 3-O-beta-D-glucopyranoside (MNXM527533; chebi:75750), C22H22O12, charge 0, SMILES COC1=C(O)C=CC(C2=C(O[C@@H]3O[C@H](CO)[C@@H](O)[C@H](O)[C@H]3O)C(=O)C3=C(C=C(O)C=C3O)O2)=C1
- UDP-alpha-D-glucose (MNXM1364019; chebi:58885), C15H22N2O17P2, charge -2, SMILES O=C1C=CN([C@@H]2O[C@H](COP(=O)([O-])OP(=O)([O-])O[C@H]3O[C@H](CO)[C@@H](O)[C@H](O)[C@H]3O)[C@@H](O)[C@H]2O)C(=O)N1
- isorhamnetin (MNXM8774; chebi:144055), C16H11O7, charge -1, SMILES COC1=C(O)C=CC(C2=C(O)C(=O)C3=C(C=C([O-])C=C3O)O2)=C1
EC numbers: 2.4.1

The same reaction in each source database:
- MetaCyc RXN-13976 (isorhamnetin 3-O-glucosyltransferase): UDP-alpha-D-glucose + isorhamnetin => isorhamnetin 3-O-glucoside + UDP
- ModelSEED rxn48472 (isorhamnetin 3-O-glucosyltransferase): UDP-glucose + Isorhamnetin = UDP + isorhamnetin 3-O-glucoside
